Pathway: protein lipoylation via endogenous pathway
Organism: Mycobacterium sp. (strain JLS)

Class: Protein modification

Sub-pathway: protein N(6)-(lipoyl)lysine from octanoyl-[acyl-carrier-protein]
Step 1 of 2: Octanoyltransferase, gene lipB (Mjls_3326), UniProt A3Q1S7, EC 2.3.1.181
  octanoyl-[ACP] + L-lysyl-[protein] = N(6)-octanoyl-L-lysyl-[protein] + holo-[ACP] + H(+) [RHEA:17665]
  Location: Cytoplasm
  Function: Catalyzes the transfer of endogenously produced octanoic acid from octanoyl-acyl-carrier-protein onto the lipoyl domains of lipoate-dependent enzymes. Lipoyl-ACP can also act as a substrate although octanoyl-ACP is likely to be the physiological substrate.
  Evidence for the pathway: by sequence model
Step 2 of 2: Lipoyl synthase, gene lipA (Mjls_3327), UniProt A3Q1S8, EC 2.8.1.8
  [[Fe-S] cluster scaffold protein carrying a second [4Fe-4S](2+) cluster] + N(6)-octanoyl-L-lysyl-[protein] + 2 oxidized [2Fe-2S]-[ferredoxin] + 2 S-adenosyl-L-methionine + 4 H(+) = [[Fe-S] cluster scaffold protein] + N(6)-[(R)-dihydrolipoyl]-L-lysyl-[protein] + 4 Fe(3+) + 2 hydrogen sulfide + 2 5'-deoxyadenosine + 2 L-methionine + 2 reduced [2Fe-2S]-[ferredoxin] [RHEA:16585]
  Cofactors: [4Fe-4S] cluster
  Location: Cytoplasm
  Evidence for the pathway: by sequence model
